Pathway figure: SSADH is a part of the GABA degradation pathway
Paper: SSADH deficiency leads to elevated extracellular GABA levels and increased GABAergic neurotransmission in the mouse cerebral cortex. K. R. Drasbek, et al. J Inherit Metab Dis. ;31(6):662-668. PMC2596865, F1
Possible Homo sapiens genes, matched automatically to the figure's text: ALDH5A1, GAD1, ABAT

Caption: SSADH is a part of the GABA degradation pathway. Following the breakdown of GABA (γ-aminobutyric acid) to SSA (succinic semialdehyde), further degradation is mediated by SSADH (succinic semialdehyde dehydrogenase; ALDH5A1) which provides succinate to the Krebs cycle. In addition, SSA may be converted into GHB (γ-hydroxybutyrate) by an aldo-keto reductase. Genetic block of SSADH leads to accumulation of GABA and GHB. GAD (glutamic acid decarboxylase); GABA-T (GABA transaminase); SSAR (succinic semialdehyde reductase); GHBDH (GHB dehydrogenase)
